One subsystem of iCstr1197FB23 (BioModels MODEL2304270003), a genome-scale metabolic model of Corynebacterium striatum: 11 reactions and 11 genes.

- 2-Methylprop-2-enoyl-CoA + H2O → (S)-3-Hydroxyisobutyryl-CoA in the default. 3-hydroxyacyl-CoA dehydratase (3-hydroxyisobutyryl-CoA) (mitochondria) (EC 4.2.1.17), encoded by I6J27_03695 or I6J27_04865.
- Trans-2-Methylbut-2-enoyl-CoA + H2O → (S)-3-Hydroxy-2-methylbutyryl-CoA in the default. 2 Methylprop 2 enoyl CoA  2 Methylbut 2 enoyl CoA (EC 4.2.1.17), encoded by I6J27_03695 or I6J27_03705 or I6J27_04865.
- (S)-3-Hydroxy-2-methylbutyryl-CoA + NAD+ ⇌ 2-Methyl-3-acetoacetyl-CoA + H+ + NADH in the default. 3 hydroxyacyl CoA dehydrogenase  2 Methylacetoacetyl CoA (EC 1.1.1.178, 1.1.1.35), encoded by I6J27_13080 or I6J27_06180.
- 2-Methyl-3-acetoacetyl-CoA + CoA → Acetyl-CoA + Propanoyl-CoA in the default. 2-Methylacetyl-CoA thiolase (EC 2.3.1.16, 2.3.1.9), encoded by I6J27_05225.
- 2 Acetyl-CoA ⇌ Acetoacetyl-CoA + CoA in the default. Acetyl-CoA C-acetyltransferase (EC 2.3.1.9), encoded by I6J27_13075 or I6J27_03700.
- Acetoacetate + Succinyl-CoA ⇌ Acetoacetyl-CoA + Succinate in the default. 3-oxoacid CoA-transferase (Succinyl-CoA: acetoacetate) (EC 2.8.3.5), no gene assigned.
- ATP + Bicarbonate + Propanoyl-CoA → ADP + H+ + (S)-Methylmalonyl-CoA + Phosphate in the default. Propionyl-CoA carboxylase (EC 6.4.1.3), encoded by I6J27_13245 and I6J27_13290.
- 2-Oxoglutarate + L-Isoleucine ⇌ (S)-3-Methyl-2-oxopentanoate + L-Glutamate in the default. Isoleucine transaminase (EC 2.6.1.42), encoded by I6J27_07170.
- 2-Oxoglutarate + L-Leucine ⇌ 4-Methyl-2-oxopentanoate + L-Glutamate in the default. Leucine transaminase (EC 2.6.1.42, 2.6.1.6, 2.6.1.67), encoded by I6J27_07170.
- 2-Oxoglutarate + L-Valine ⇌ 3-Methyl-2-oxobutanoate + L-Glutamate in the default. Valine transaminase (EC 2.6.1.42, 2.6.1.6), encoded by I6J27_07170.
- FAD + Isovaleryl-CoA ⇌ 3-Methylbut-2-enoyl-CoA + FADH2 + 2 H+ in the default. 3-Methylbutanoyl-CoA:(acceptor) 2,3-oxidoreductase (EC 1.3.8.4, 1.3.8.7, 1.3.99.10), no gene assigned.

Genes: I6J27_13075, I6J27_03700, I6J27_03695, I6J27_04865, I6J27_03705, I6J27_13080, I6J27_06180, I6J27_07170, I6J27_05225, I6J27_13245, I6J27_13290

Subsystem: Valine, leucine and isoleucine degradation